MNXR181008: phenylacetyl-CoA dehydrogenase

Reaction: phenylacetyl-CoA + 2 ubiquinone-8 + H2O = 2 ubiquinol-8 + phenylglyoxylyl-CoA
Mass and charge balanced.
EC numbers: 1.17.5.1 (phenylacetyl-CoA dehydrogenase)

The same reaction in each source database:
- ModelSEED rxn35639 (phenylacetyl-CoA dehydrogenase; 1.17.5.1-RXN.c.metaexp.CPD-9956_UBIQUINONE-8; phenylacetyl-CoA:acceptor oxidoreductase; phenylacetyl-CoA:quinone oxidoreductase): H2O + Phenylacetyl-CoA + 2 Ubiquinone-8 = Phenylglyoxylyl-CoA + 2 Ubiquinol-8
